Regulon: AnsR regulon
Species: Bacillus subtilis 168
Database: DBTBS 4.1
Description: helix-turn-helix type repressor; regulates the immediately upstream ans operon.
Regulator gene: transcriptional regulator of ansAB (Xre family)
Factor type: Xre
Consensus sequence: TGCGAAAAGCGAATACCTTCTCGCA (plausible)
Positions: relative to the transcription start

Repressed targets (3):
Operon ansAB
  - ansA, exported L-asparaginase: SigA promoter, Sun D, et al. (1993): DB HM; Fisher SH & Wray LV Jr (2002): DB DP RG
  - ansB, L-aspartase (aspartate ammonia lyase)
- ansR, transcriptional regulator of ansAB (Xre family): Fisher SH & Wray LV Jr (2002): DB RG
